MNXR177600: RXN-9891.c

Reaction: NADH (MNXM10) + (2E)-2,5-Dichloro-4-oxo-2-hexenedioic acid (MNXM734546) = 2 H(+) (MNXM1) + chloride (MNXM735978) + 5-chloromaleylacetate (MNXM8167) + NAD(+) (MNXM8)
Mass and charge balanced.

The same reaction in each source database:
- ModelSEED rxn25914 (RXN-9891.c): NADH + 2,5-Dichloro-4-oxohex-2-enedioate = NAD + Cl- + 5-chloromaleylacetate
